Regulatory module: Module M10.7: arginine biosynthetic process
Species: Corynebacterium glutamicum ATCC 13032
Database: Abasy Atlas
Enriched processes: arginine biosynthetic process (GO:0006526, q = 1.8e-13); 'de novo' UMP biosynthetic process (GO:0044205, q = 2.6e-03)
Method: natural decomposition of the regulatory network into locally independent modules

Genes:
- argB: acetylglutamate kinase
- argD: acetylornithine aminotransferase
- argF: ornithine carbamoyltransferase
- argG: argininosuccinate synthase
- argH: argininosuccinate lyase
- argJ: bifunctional ornithine acetyltransferase/N-acetylglutamate synthase
- argR: arginine repressor ArgR
- carA: carbamoyl phosphate synthase small subunit
- carB: carbamoyl phosphate synthase large subunit
- farR: GntR family transcriptional regulator
- pyrF: orotidine 5'-phosphate decarboxylase
